Curated chemical-gene interactions, Comparative Toxicogenomics Database (part 2 of 2)
Organism: Homo sapiens

- the compound inhibits the reaction [Estradiol results in increased expression of KLK3 mRNA] (PMID 17503469)
- the compound inhibits the reaction [Estradiol results in increased expression of KLK3 protein] (PMID 17503469)
- the compound inhibits the reaction [Sirolimus results in increased expression of KLK3 protein] (PMID 18776922)
- the compound inhibits the reaction [Testosterone results in increased expression of KLK3 mRNA] (PMID 22101440, 33207735)
- the compound inhibits the reaction [Testosterone results in increased expression of KLK3 protein] (PMID 22101440)
- the compound promotes the reaction [PA2G4 protein binds to KLK3 promoter] (PMID 15994225)
- the compound promotes the reaction [PHB1 protein binds to KLK3 promoter] (PMID 18487222)
- the compound promotes the reaction [PTEN protein results in decreased expression of KLK3 mRNA] (PMID 16637073)
- the compound promotes the reaction [SMARCA4 protein binds to KLK3 promoter] (PMID 18487222)
- [Goserelin co-treated with the compound] results in decreased expression of KLK3 protein (PMID 24323034)
- [Goserelin co-treated with Dutasteride co-treated with the compound co-treated with Ketoconazole] results in decreased expression of KLK3 protein (PMID 24323034)
- [Goserelin co-treated with Dutasteride co-treated with the compound] results in decreased expression of KLK3 protein (PMID 24323034)
- mibolerone inhibits the reaction [the compound results in increased expression of KLK3 protein] (PMID 17723170)
- [Niclosamide co-treated with the compound] results in decreased expression of KLK3 mRNA (PMID 28500234)
- PHB1 protein promotes the reaction [the compound inhibits the reaction [Dihydrotestosterone results in increased expression of KLK3 mRNA]] (PMID 18487222)
- PHB1 protein promotes the reaction [the compound promotes the reaction [SMARCA4 protein binds to KLK3 promoter]] (PMID 18487222)
- 2-(2-amino-3-methoxyphenyl)-4H-1-benzopyran-4-one inhibits the reaction [the compound results in increased phosphorylation of and results in increased activity of MAP2K1 protein] (PMID 15466214)
- the compound inhibits the reaction [Dihydrotestosterone results in increased phosphorylation of and results in increased activity of MAP2K1 protein] (PMID 15466214)
- the compound results in increased phosphorylation of and results in increased activity of MAP2K1 protein (PMID 15466214)
- 2-(2-amino-3-methoxyphenyl)-4H-1-benzopyran-4-one inhibits the reaction [the compound results in increased phosphorylation of and results in increased activity of MAP2K2 protein] (PMID 15466214)
- the compound inhibits the reaction [Dihydrotestosterone results in increased phosphorylation of and results in increased activity of MAP2K2 protein] (PMID 15466214)
- the compound results in increased phosphorylation of and results in increased activity of MAP2K2 protein (PMID 15466214)
- 2-(2-amino-3-methoxyphenyl)-4H-1-benzopyran-4-one inhibits the reaction [the compound results in increased phosphorylation of and results in increased activity of MAPK1 protein] (PMID 15466214)
- the compound inhibits the reaction [bisphenol A results in increased phosphorylation of MAPK1 protein] (PMID 29383186)
- the compound inhibits the reaction [Dihydrotestosterone results in increased phosphorylation of and results in increased activity of MAPK1 protein] (PMID 15466214)
- the compound results in increased phosphorylation of and results in increased activity of MAPK1 protein (PMID 15466214)
- 2-(2-amino-3-methoxyphenyl)-4H-1-benzopyran-4-one inhibits the reaction [the compound results in increased phosphorylation of and results in increased activity of MAPK3 protein] (PMID 15466214)
- the compound inhibits the reaction [bisphenol A results in increased phosphorylation of MAPK3 protein] (PMID 29383186)
- the compound inhibits the reaction [Dihydrotestosterone results in increased phosphorylation of and results in increased activity of MAPK3 protein] (PMID 15466214)
- the compound results in increased phosphorylation of and results in increased activity of MAPK3 protein (PMID 15466214)
- the compound inhibits the reaction [Dehydroepiandrosterone results in increased expression of MIR21 mRNA] (PMID 25969534)
- the compound inhibits the reaction [Dihydrotestosterone results in increased expression of MIR21 mRNA] (PMID 23052036)
- the compound inhibits the reaction [fludioxonil results in increased expression of MIR21 mRNA] (PMID 23052036)
- the compound inhibits the reaction [N-(2,3-dichloro-4-hydroxyphenyl)-1-methylcyclohexanecarboxamide results in increased expression of MIR21 mRNA] (PMID 23052036)
- the compound inhibits the reaction [Androgens results in increased expression of MMP13 mRNA] (PMID 15138554)
- the compound inhibits the reaction [Metribolone results in increased expression of MMP2 mRNA] (PMID 16888681)
- the compound inhibits the reaction [Dihydrotestosterone results in decreased expression of MYC mRNA] (PMID 24759320)
- [Niclosamide co-treated with the compound] results in decreased expression of MYC mRNA (PMID 28500234)
- [Niclosamide co-treated with the compound] results in decreased expression of MYC protein (PMID 28500234)
- Niclosamide inhibits the reaction [the compound results in increased expression of MYC protein] (PMID 28500234)
- the compound inhibits the reaction [Antimony Potassium Tartrate results in increased expression of NKX3-1 mRNA] (PMID 29462692)
- the compound inhibits the reaction [Cadmium Chloride results in increased expression of NKX3-1 mRNA] (PMID 11751618)
- the compound inhibits the reaction [Metribolone results in increased expression of NKX3-1 mRNA] (PMID 11751618)
- [Niclosamide co-treated with the compound] results in decreased expression of NKX3-1 mRNA (PMID 28500234)
- the compound binds to and results in increased activity of NR1I2 protein (PMID 33049310)
- NTS protein results in decreased susceptibility to the compound (PMID 17044078)
- PA2G4 protein results in increased susceptibility to the compound (PMID 15994225)
- the compound promotes the reaction [Niclosamide results in increased expression of PARP1 protein modified form] (PMID 28500234)
- the compound binds to and results in decreased activity of PGR protein (PMID 25752796)
- the compound inhibits the reaction [Dihydrotestosterone results in increased expression of PIP mRNA] (PMID 10402478)
- the compound binds to and results in increased activity of PPARG protein (PMID 33049310)
- the compound inhibits the reaction [Dihydrotestosterone inhibits the reaction [Lipopolysaccharides results in increased expression of PTGS2 mRNA]] (PMID 16317058)
- [the compound co-treated with Testosterone] results in decreased phosphorylation of RPS6 protein (PMID 21036700)
- [the compound co-treated with Testosterone] results in decreased phosphorylation of RPS6KB1 protein (PMID 21036700)
- the compound inhibits the reaction [Dihydrotestosterone results in increased expression of SCGB2A1 mRNA] (PMID 16020486)
- the compound inhibits the reaction [Dihydrotestosterone inhibits the reaction [Lipopolysaccharides results in increased expression of SERPINE1 mRNA]] (PMID 16317058)
- the compound binds to and results in increased activity of THRA protein (PMID 33049310)
- the compound binds to and results in increased activity of THRB protein (PMID 33049310)
- the compound inhibits the reaction [Dihydrotestosterone inhibits the reaction [Lipopolysaccharides results in increased expression of TLR4 mRNA]] (PMID 16317058)
- the compound inhibits the reaction [Dihydrotestosterone results in increased expression of TMEFF2 protein] (PMID 23405127)
- the compound inhibits the reaction [Dihydrotestosterone results in increased expression of TMPRSS2 mRNA] (PMID 23708653, 28757136)
- [Goserelin co-treated with the compound] results in decreased expression of TMPRSS2 protein (PMID 24323034)
- [Goserelin co-treated with Dutasteride co-treated with the compound co-treated with Ketoconazole] results in decreased expression of TMPRSS2 protein (PMID 24323034)
- [Goserelin co-treated with Dutasteride co-treated with the compound] results in decreased expression of TMPRSS2 protein (PMID 24323034)
- the compound inhibits the reaction [Dihydrotestosterone results in decreased expression of TMSB4X mRNA] (PMID 17916567)
- the compound inhibits the reaction [Dihydrotestosterone inhibits the reaction [TNF protein results in increased expression of VCAM1 mRNA]] (PMID 16317058)
- the compound inhibits the reaction [bisphenol A results in increased phosphorylation of TP53 protein] (PMID 29383186)
- [Niclosamide co-treated with the compound] results in decreased expression of UBE2C mRNA (PMID 28500234)
- UXT protein affects the susceptibility to the compound (PMID 19318562)
- the compound inhibits the reaction [Dihydrotestosterone inhibits the reaction [Lipopolysaccharides results in increased expression of VCAM1 mRNA]] (PMID 16317058)

Effects on cell and tissue processes:
- the compound inhibits the reaction [Dihydrotestosterone results in decreased adipose tissue development], in Adipocytes (PMID 18801408)
- [Goserelin co-treated with the compound] affects androgen metabolic process, in Tissues (PMID 24323034)
- [[Goserelin co-treated with the compound] affects androgen metabolic process] which results in decreased abundance of Dihydrotestosterone, in Serum (PMID 24323034)
- [[Goserelin co-treated with the compound] affects androgen metabolic process] which results in decreased abundance of Testosterone, in Serum (PMID 24323034)
- [Goserelin co-treated with Dutasteride co-treated with the compound] affects androgen metabolic process, in Tissues (PMID 24323034)
- [[Goserelin co-treated with Dutasteride co-treated with the compound] affects androgen metabolic process] which results in decreased abundance of Androsterone, in Serum (PMID 24323034)
- [[Goserelin co-treated with Dutasteride co-treated with the compound] affects androgen metabolic process] which results in decreased abundance of Dihydrotestosterone, in Prostate (PMID 24323034)
- [[Goserelin co-treated with Dutasteride co-treated with the compound] affects androgen metabolic process] which results in decreased abundance of Dihydrotestosterone, in Serum (PMID 24323034)
- [[Goserelin co-treated with Dutasteride co-treated with the compound] affects androgen metabolic process] which results in decreased abundance of Testosterone, in Serum (PMID 24323034)
- [[Goserelin co-treated with Dutasteride co-treated with the compound] affects androgen metabolic process] which results in increased abundance of Androstenedione, in Prostate (PMID 24323034)
- [[Goserelin co-treated with Dutasteride co-treated with the compound] affects androgen metabolic process] which results in increased abundance of Testosterone, in Prostate (PMID 24323034)
- [Goserelin co-treated with Dutasteride co-treated with the compound co-treated with Ketoconazole] affects androgen metabolic process, in Tissues (PMID 24323034)
- [[Goserelin co-treated with Dutasteride co-treated with the compound co-treated with Ketoconazole] affects androgen metabolic process] which results in decreased abundance of Androsterone, in Serum (PMID 24323034)
- [[Goserelin co-treated with Dutasteride co-treated with the compound co-treated with Ketoconazole] affects androgen metabolic process] which results in decreased abundance of Dehydroepiandrosterone, in Serum (PMID 24323034)
- [[Goserelin co-treated with Dutasteride co-treated with the compound co-treated with Ketoconazole] affects androgen metabolic process] which results in decreased abundance of Dehydroepiandrosterone Sulfate, in Serum (PMID 24323034)
- [[Goserelin co-treated with Dutasteride co-treated with the compound co-treated with Ketoconazole] affects androgen metabolic process] which results in decreased abundance of Dihydrotestosterone, in Prostate (PMID 24323034)
- [[Goserelin co-treated with Dutasteride co-treated with the compound co-treated with Ketoconazole] affects androgen metabolic process] which results in decreased abundance of Dihydrotestosterone, in Serum (PMID 24323034)
- [[Goserelin co-treated with Dutasteride co-treated with the compound co-treated with Ketoconazole] affects androgen metabolic process] which results in decreased abundance of Testosterone, in Serum (PMID 24323034)
- [[Goserelin co-treated with Dutasteride co-treated with the compound co-treated with Ketoconazole] affects androgen metabolic process] which results in increased abundance of Androstenedione, in Prostate (PMID 24323034)
- [[Goserelin co-treated with Dutasteride co-treated with the compound co-treated with Ketoconazole] affects androgen metabolic process] which results in increased abundance of Testosterone, in Prostate (PMID 24323034)
- the compound inhibits the reaction [Dihydrotestosterone results in decreased apoptotic process], in Ovary, Cells, Cultured (PMID 15474077)
- the compound promotes the reaction [Curcumin promotes the reaction [Quercetin results in increased apoptotic process]], in Pancreas, Cell Line, Tumor (PMID 27132804)
- the compound promotes the reaction [Quercetin promotes the reaction [Curcumin results in increased apoptotic process]], in Pancreas, Cell Line, Tumor (PMID 27132804)
- the compound results in increased apoptotic process, in Prostate, Epithelium, Cell Line (PMID 18475288)
- the compound results in increased apoptotic process, in Prostate, Cell Line, Tumor (PMID 18475288)
- RICTOR protein inhibits the reaction [[Sirolimus co-treated with the compound] results in increased apoptotic process], in Prostate, Cell Line, Tumor (PMID 18776922)
- RPTOR protein inhibits the reaction [[Sirolimus co-treated with the compound] results in increased apoptotic process], in Prostate, Cell Line, Tumor (PMID 18776922)
- [Sirolimus co-treated with the compound] results in increased apoptotic process, in Prostate, Cell Line, Tumor (PMID 18776922)
- the compound inhibits the reaction [[lysophosphatidic acid co-treated with LPAR1 protein] results in increased cell cycle], in Prostate, Cell Line, Tumor (PMID 16809448)
- the compound affects cell population proliferation, in Prostate, Cell Line, Tumor (PMID 15672864)
- [the compound binds to and results in increased activity of AR protein mutant form] which results in increased cell population proliferation (PMID 27473015)
- the compound inhibits the reaction [Cadmium Chloride results in increased cell population proliferation], in Prostate, Cell Line, Tumor (PMID 25014244)
- the compound inhibits the reaction [[lysophosphatidic acid co-treated with LPAR1 protein] results in increased cell population proliferation], in Prostate, Cell Line, Tumor (PMID 16809448)
- the compound promotes the reaction [[Curcumin co-treated with Quercetin] results in decreased cell population proliferation], in Pancreas, Cell Line, Tumor (PMID 27132804)
- the compound results in decreased cell population proliferation, in MCF-7 Cells (PMID 28757136)
- the compound results in decreased cell population proliferation, in Prostate, Cell Line, Tumor (PMID 28757136)
- the compound results in decreased cell population proliferation, in Breast, Cell Line, Tumor (PMID 28757136)
- the compound promotes the reaction [Niclosamide results in increased negative regulation of cell population proliferation], in Prostate, Cell Line, Tumor (PMID 28500234)
- [Niclosamide co-treated with the compound] results in increased negative regulation of cell population proliferation, in Prostate, Cell Line, Tumor (PMID 28500234)
- the compound results in increased negative regulation of cellular response to drug, in Prostate, Cell Line, Tumor (PMID 28500234)
- [the compound results in increased negative regulation of cellular response to drug] which results in decreased susceptibility to the compound, in Prostate, Cell Line, Tumor (PMID 28500234)
- [Niclosamide co-treated with the compound] results in increased positive regulation of cell death, in Prostate, Cell Line, Tumor (PMID 28500234)
- [AR protein alternative form results in decreased susceptibility to the compound] which results in increased positive regulation of cell population proliferation, in Prostate, Cell Line, Tumor (PMID 28500234)
- the compound inhibits the reaction [4-nonylphenol results in increased positive regulation of cell population proliferation], in Prostate, Cell Line, Tumor (PMID 26804032)
- the compound inhibits the reaction [Dihydrotestosterone results in increased positive regulation of cell population proliferation], in Prostate, Cell Line, Tumor (PMID 26804032)
- the compound inhibits the reaction [hexabromocyclododecane results in increased positive regulation of cell population proliferation], in Prostate, Cell Line, Tumor (PMID 26804032)
- the compound inhibits the reaction [Metribolone results in increased positive regulation of cell population proliferation], in Prostate, Cell Line, Tumor (PMID 21308717)
- the compound results in decreased positive regulation of cell population proliferation, in Prostate, Cell Line, Tumor (PMID 25846647)
- the compound results in increased positive regulation of protein import into nucleus, in HeLa Cells (PMID 29556062)
- [the compound results in increased positive regulation of protein import into nucleus] which affects the localization of AR protein, in HeLa Cells (PMID 29556062)
- the compound promotes the reaction [[Quercetin co-treated with Curcumin] affects regulation of mitochondrial membrane potential], in Pancreas, Cell Line, Tumor (PMID 27132804)

Compound: bicalutamide (MeSH C053541)
